Leptin Signaling
Organism: Homo sapiens
SIGNOR pathway: SIGNOR-LR

Causal relations, from stimulus to outcome:
- FOS (Protein c-Fos) [nuclear factor] is a component of AP1 (complex) [nuclear factor].
  Evidence (PMID 3142692; in vitro): The c-Jun and c-fos proto-oncogenes encode proteins that form a complex which regulates transcription from promoters containing AP-1 activation elements. c-Jun has specific DNA binding activity, while c-Fos has homology to the putative DNA binding domain of c-Jun.
- AGRP (Agouti-related protein) [extracellular] down-regulates the activity of MC4R [receptor] by binding.
  Evidence (PMID 10318826; Homo sapiens): AGRP is a potent antagonist of the melanocortin-3 receptor and the MC4R and has also been shown to have a lesser degree of inhibitory action at the melanocortin-5 receptor.
- POMC (Pro-opiomelanocortin) [extracellular] up-regulates the activity of MC4R [receptor] by binding.
  Evidence (PMID 20694162; Homo sapiens): α-MSH can activate both melanocortin 4 receptors (MC4R) and melanocortin 1 receptors (MC1R)
- NPY (Pro-neuropeptide Y) [extracellular] down-regulates Food intake (phenotype) [extracellular] (indirect).
  Evidence (PMID 10195157; Homo sapiens, hypothalamus): Neuropeptide Y (NPY) stimulates food intake and promotes weight gain, whereas melanocortins have the opposite effect.
- INS (Insulin) [extracellular] up-regulates the activity of INSR [receptor] by binding.
  Evidence (PMID 2550426; Homo sapiens): Our previous studies indicated that amino acid residues 240-250 in the cysteine-rich region of the human insulin receptor alpha-subunit constitute a site in which insulin binds.
- LEP (Leptin) [extracellular] up-regulates LEPR [receptor] by binding.
  Evidence (PMID 9463481; Homo sapiens): Both ob-ra and ob-rb bind leptin with the same affinity, whereas only ob-rb can elicit intracellular response
- INSR (Insulin receptor) [receptor] up-regulates the activity of IRS1 by phosphorylation at Tyr1229 (SSEDLSAyASISFQK).
  Evidence (PMID 12220227; Homo sapiens, adipocyte): Here we show that stimulation by insulin of freshly isolated primary adipocytes resulted in the expected rapid tyrosine phosphorylation of the insulin receptor, IRS-1 and IRS-3. Inhibition of PI 3-kinase enhanced the insulin-stimulated phosphorylation of IRS-1 on (i) Tyr(612) and Tyr(941) (p85 binding sites), concomitant with an increased association of the p85 subunit of PI 3-kinase; (ii) Tyr(896) (a Grb2 binding site); and (iii) Tyr(1229) (an SHP-2 binding site), although little or no binding of SHP-2 to IRS-1 was detectable under any conditions.
- MC4R (Melanocortin receptor 4) [receptor] down-regulates Food intake (phenotype) [extracellular] (indirect).
  Evidence (PMID 33094623; Homo sapiens, hypothalamus): Enhanced melanocortin signaling in the hypothalamus results in both decreased food intake and increased energy expenditure. Adipose tissue derived hormone leptin induces negative energy balance by stimulating α-MSH and melanocortin-4 receptor (MC4R) (Friedman 1997, Kask et al. 1998). Increased melanocortin signaling in hypotalamus leads not only to decreased food intake but also increases sympathetic nervous system outflow to skeletal muscle, energy expenditure and physical activity
- LEPR (Leptin receptor) [receptor] up-regulates the quantity of POMC [extracellular] (indirect).
  Evidence (PMID 27154742): Leptin binding inhibits the neuropeptide Y/agouti-related protein (NPY/AgRP) production and stimulates pro-opiomelanocortin (POMC) production
- LEPR [receptor] up-regulates the activity of SH2B1 by binding.
  Evidence (PMID 27154742): The SH2B adaptor protein 1 (SH2B1) is a key regulator of leptin, as it enhances leptin signalling by both stimulating Janus kinase 2 (JAK2) activity and assembling a JAK2/IRS1/2 signalling complex
- LEPR [receptor] up-regulates the activity of STAT3 by phosphorylation.
  Evidence (PMID 18718905; Homo sapiens, HT-1080 cell): These observations indicate that leptin stimulates tyrosine phosphorylation of STAT3 via LEPRb but independent of JAK2.
- LEPR [receptor] up-regulates the activity of PTPN11 by binding.
  Evidence (PMID 11085989; Homo sapiens): Because the long leptin receptor lacking tyrosine 985 exhibits a significantly reduced ability to activate ERK phosphorylation, this residue is at least in part mediating stimulation of the ERK pathway by ObRb. This residue binds SHP-2 and is required for tyrosine phosphorylation of SHP-2
- LEPR [receptor] up-regulates the activity of JAK2 by binding.
  Evidence (PMID 18718905; Homo sapiens, HT-1080 cell): Janus kinase 2 (JAK2) is associated with LEPRb and autophosphorylates in response to leptin. JAK2 also phosphorylates LEPRb, STAT3, and multiple other downstream molecules.
- LEPR [receptor] up-regulates the activity of STAT3 by binding.
  Evidence (PMID 11018044; Homo sapiens, HEK-293 cell): LRb signaling is initiated by leptin binding to the extracellular domain of the LRb dimer, leading to Jak2 transphosphorylation and activation. Activated Jak2 mediates the tyrosine phosphorylation of Tyr985 and Tyr1138of LRb. These phosphotyrosine residues immediately function as binding sites (double-ended lines) for SHP-2 and STAT3, both of which quickly become tyrosine-phosphorylated by Jak2.
- LEPR [receptor] down-regulates the activity of AMPK (complex) (indirect).
  Evidence (PMID 25343030; Homo sapiens, pulmonary artery smooth muscle cell): Leptin exerts an inhibitory effect on AMPK in the hypothalamus, thereby stimulating ACC and subsequently suppressing food intake.
- JAK2 (Tyrosine-protein kinase JAK2) up-regulates the activity of LEPR [receptor] by phosphorylation at Tyr986 (QRQPFVKyATLISNS), Tyr1141 (SKKTFASyMPQFQTC).
  Evidence (PMID 11018044; Homo sapiens, HEK-293 cell): LRb signaling is initiated by leptin binding to the extracellular domain of the LRb dimer, leading to Jak2 transphosphorylation and activation. Activated Jak2 mediates the tyrosine phosphorylation of Tyr985 and Tyr1138of LRb. These phosphotyrosine residues immediately function as binding sites (double-ended lines) for SHP-2 and STAT3, both of which quickly become tyrosine-phosphorylated by Jak2.
- JAK2 up-regulates the activity of PTPN11 by phosphorylation at Tyr304 (PNEPVSDyINANIIM).
  Evidence (PMID 8995399; Chlorocebus aethiops, COS cell): Tyrosine residues 304 and 327 in shp-2 are phosphorylated by jaks, and phosphorylated shp-2 can associate with the downstream adapter protein grb2
- JAK2 up-regulates the activity of STAT3 by phosphorylation at Tyr705 (DPGSAAPyLKTKFIC).
  Evidence (PMID 9575217; Homo sapiens, Hep-G2 cell): Inactive cytoplasmic STATs are recruited to the activated receptor by docking of the STAT SH2 domain to selected receptor tyrosine phosphopeptides, where they are in turn phosphorylated on a single tyrosine by Jak kinases. Has been identified tyrosine 705 of Stat3 as the likely site of phosphorylation by Jak kinases during signal transduction.
- JAK2 up-regulates STAT5A [nuclear factor] by phosphorylation at Tyr694 (LAKAVDGyVKPQIKQ).
  Evidence (PMID 9575217; Saccharomyces cerevisiae): Our mutational analysis suggests that the Stat5 SH2 domain is essential for the interaction with Jak2 and that the kinase domain of Jak2 is sufficient for Jak2-Stat5 interaction. Therefore, the Jak kinase domain may be all that is needed to cause Stat phosphorylation in situations where receptor docking is dispensable. [...] Most obviously, mutation of Tyr694 (Stat5a) or Tyr699 (Stat5b) to phenylalanine abolishes phosphorylation
- IRS1 (Insulin receptor substrate 1) up-regulates the activity of PI3K (complex) by binding.
  Evidence (PMID 20966354; Homo sapiens): Irs proteins are capable of both regulating and activating pi3k, depending on the cell of origin.
- STAT3 (Signal transducer and activator of transcription 3) increases the expression of POMC [extracellular] by transcriptional regulation.
  Evidence (PMID 19049975; Homo sapiens, HEK-293 cell): We show that phospho-STAT3 activates POMC promoter in response to leptin signaling through a mechanism that requires an SP1-binding site in the POMC promoter.
- STAT3 up-regulates Proliferation (phenotype) (indirect).
  Evidence (PMID 18177723; Homo sapiens, satellite cell): Altogether, these data demonstrate that IL-6 loss results in deficient STAT3 signaling in activated satellite cells, leading to their reduced proliferation and myogenic progression, and highlight the major role played by the IL-6/STAT3 axis in controlling these processes during compensatory hypertrophy.
- STAT3 increases the expression of SOCS3 by transcriptional regulation.
  Evidence (PMID 12565872; Homo sapiens): We also found that the wild type SOCS-3 promoter construct has significantly greater activity in non-small-cell lung cancer cell lines than in normal cells in accordance with STAT3 disregulation in these cells
- PTPN11 (Tyrosine-protein phosphatase non-receptor type 11) stabilizes JAK2 by dephosphorylation at Tyr1007 (VLPQDKEyYKVKEPG).
  Evidence (PMID 14522994; Homo sapiens): We report that SHP-2 dephosphorylates tyrosine (Tyr-1007) of Jak2 kinase, a critical recruitment site for the ubiquitin ligase-associated inhibitory protein suppressor of cytokine signaling-1 (SOCS-1), thereby contributing to Jak2 stability. Inactivation of SHP-2 function by blocking receptor/SHP-2 association or by using a catalytically inactive mutant of SHP-2 led to a marked increase in Jak2 ubiquitination/degradation, Jak2 phosphorylation on Tyr-1007, and Jak2/SOCS-1 association
- PTPN11 down-regulates IRS1 by dephosphorylation at Tyr1179 (GLENGLNyIDLDLVK).
  Evidence (PMID 10660596; Homo sapiens): The specific activity of four candidate protein-tyrosine phosphatases (protein-tyrosine phosphatase 1b (ptp1b), sh2 domain-containing ptpase-2 (shp-2), leukocyte common antigen-related (lar), and leukocyte antigen-related phosphatase) (lrp) toward irs-1 dephosphorylation was studied using recombinant proteins in vitro. Ptp1b exhibited the highest specific activity these results provide new insight into novel molecular interactions involving ptp1b and grb2 that may influence the steady-state capacity of irs-1 to function as a phosphotyrosine scaffold and possibly affect the balance of postreceptor insulin signaling.
- PTPN11 up-regulates the activity of ERK1/2 (protein family) (indirect).
  Evidence (PMID 11085989; Homo sapiens): We show here that leptin can activate ERK signaling in thehypothalamus and that this stimulation is likely to occur viatwo pathways, both involving SHP-2.We have shown above that SHP-2 is a positive mediator of ERK activation by ObRb and that this requires both the phosphatase activity and tyrosine phosphorylation of SHP-2. Furthermore,Tyr-985 is required for maximal ERK phosphorylation.
- SH2B1 (SH2B adapter protein 1) up-regulates the activity of JAK2 by binding.
  Evidence (PMID 27154742): The SH2B adaptor protein 1 (SH2B1) is a key regulator of leptin, as it enhances leptin signalling by both stimulating Janus kinase 2 (JAK2) activity and assembling a JAK2/IRS1/2 signalling complex
- AMPK (complex: PRKAB2, PRKAG1, PRKAA2, PRKAA1, PRKAG3, PRKAG2, PRKAB1) down-regulates the activity of MTOR (indirect).
  Evidence (PMID 30274374; Homo sapiens): AMPK inhibits the mTOR pathway through phosphorylation and activation of tuberous sclerosis protein 2 (TSC2) and causes direct activation of unc-51-like autophagy activating kinase 1 (ULK1) via phosphorylation of Ser555, thus promoting initiation of autophagy.
- AMPK (complex) down-regulates ACACA by phosphorylation at Ser80 (LHIRSSMsGLHLVKQ).
  Evidence (PMID 12015362; Homo sapiens, muscle, skeletal muscle): Significant negative linear correlations between phospho-acc and acc activity were observed in all models (p < 0.01). The decline in acc activity was related to the decrease in pcr and the rise in amp. A relationship between phospho-ampk (threonine 172) and activity of ampk immunoprecipitated with anti-alpha(2) subunit antibody preparation was also observed.
- SOCS3 (Suppressor of cytokine signaling 3) down-regulates the activity of STAT3 (indirect).
  Evidence (PMID 24600449; Homo sapiens): A main role of SOCS3 results from its binding to both the JAK kinase and the cytokine receptor, which results in the inhibition of STAT3 activation.
- MTOR (Serine/threonine-protein kinase mTOR) up-regulates the activity of RPS6K (protein family) by phosphorylation at Thr390 (DSKFTRQtPVDSPDD).
  Evidence (PMID 11914378; Homo sapiens): Thr229 phosphorylation requires prior phosphorylation of the Ser/Thr-Pro sites in the autoinhibitory domain and Thr389 in the linker domain,[…] Moreover, in vitro mTOR directly phosphorylates Ser371, and this event modulates Thr389phosphorylation by mTOR, compatible with earlier in vivo findings.
- ACACA (Acetyl-CoA carboxylase 1) down-regulates Food intake (phenotype) [extracellular] (indirect).
  Evidence (PMID 25343030; Homo sapiens, pulmonary artery smooth muscle cell): Leptin exerts an inhibitory effect on AMPK in the hypothalamus, thereby stimulating ACC and subsequently suppressing food intake.
- PI3K (complex: PIK3R1, PIK3CA) up-regulates the activity of AKT (protein family) (indirect).
  Evidence (PMID 19573809; Homo sapiens, breast cancer cell): However, here we show through phosphoprotein profiling and functional genomic studies that many PIK3CA mutant cancer cell lines and human breast tumors exhibit only minimal AKT activation and a diminished reliance on AKT for anchorage-independent growth
- ERK1/2 (protein family: MAPK3, MAPK1) increases the expression of EGR1 [nuclear factor] by transcriptional regulation (indirect).
  Evidence (PMID 11085989; Homo sapiens): We also show for the first time that leptin rapidly stimulates the mRNA expression of the zinc finger transcription factor, Egr-1, in the hypothalamus of mice. Our transfection results suggest that this regulation by leptin occurs by activation of theegr-1 promoter via activation of SHP-2 and of the ERK pathway.
- STAT5A (Signal transducer and activator of transcription 5A) [nuclear factor] up-regulates Proliferation (phenotype) (indirect).
  Evidence (PMID 10072077; Homo sapiens): Here, we demonstrate that, while lymphoid development is normal, Stat5a/b mutant peripheral T cells are profoundly deficient in proliferation and fail to undergo cell cycle progression or to express genes controlling cell cycle progression
- STAT5A [nuclear factor] up-regulates Adipogenesis (phenotype) by transcriptional regulation (indirect).
  Evidence (PMID 12540601; Homo sapiens): We have shown that stat5a is associated with the glucocorticoid receptor during adipogenesis in a highly regulated manner.
- AKT (protein family: AKT1, AKT2, AKT3) acts, with unknown effect, on MTOR by phosphorylation at Ser2448 (RSRTRTDsYSAGQSV).
  Evidence (PMID 10910062; Homo sapiens): AKT phosphorylated mTOR at two COOH-terminal sites (Thr2446 and Ser2448) in vitro, Ser2448 was the major phosphorylation site in insulin-stimulated or -activated AKT-expressing human embryonic kidney cells. These results demonstrate that mTOR is a direct target of the PI3K-AKT signaling pathway in mitogen-stimulated cells, and that the identified AKT phosphorylation sites are nested within a repressor domain that negatively regulates the catalytic activity of mTOR.
- AKT (protein family) down-regulates the activity of FOXO1 [nuclear factor] by phosphorylation at Ser256 (SPRRRAAsMDNNSKF).
  Evidence (PMID 10377430; in vitro, CV-1 cell): Here we show that the activation of phosphatidylinositol 3 (PI3) kinase by extracellular growth factors induces phosphorylation, nuclear export, and transcriptional inactivation of FKHR1, a member of the FKHR subclass of the forkhead family of transcription factors. Protein kinase B (PKB)/Akt, a key mediator of PI3 kinase signal transduction, phosphorylated recombinant FKHR1 in vitro at threonine-24 and serine-253. Mutants FKHR1(T24A), FKHR1(S253A), and FKHR1(T24A/S253A) were resistant to both PKB/Akt-mediated phosphorylation and PI3 kinase-stimulated nuclear export. These results indicate that phosphorylation by PKB/Akt negatively regulates FKHR1 by promoting export from the nucleus.
- RPS6K (protein family: RPS6KA5, RPS6KA4, RPS6KA3, RPS6KA2, RPS6KA1) destabilizes IRS1 by phosphorylation.
  Evidence (PMID 21798082; Homo sapiens, skeletal muscle): Negative feedback involves s6k, which inactivates irs by phosphorylation at multiple sites, thus inducing its degradation and altered cell localization.
- RPS6K (protein family) up-regulates the activity of FOS [nuclear factor] by phosphorylation at Ser362 (AAAHRKGsSSNEPSS).
  Evidence (PMID 8248197; Homo sapiens): We now provide evidence that two growth-regulated, nucleus- and cytoplasm-localized protein kinases, 90-kda ribosomal s6 kinase (rsk) and mitogen-activated protein kinase (map kinase), contribute to the serum-induced phosphorylation of c-fos. The major phosphopeptides derived from biosynthetically labeled c-fos correspond to phosphopeptides generated after phosphorylation of c-fos in vitro with both rsk and map kinase. The phosphorylation sites identified for rsk (ser-362) and map kinase (ser-374) are in the transrepression domain. Cooperative phosphorylation at these sites by both enzymes was observed in vitro and reflected in vivo by the predominance of the peptide phosphorylated on both sites, as opposed to singly phosphorylated peptides. This study suggests a role for nuclear rsk and map kinase in modulating newly synthesized c-fos phosphorylation and downstream signaling.
- EGR1 (Early growth response protein 1) [nuclear factor] represses the expression of PPARG [nuclear factor] by transcriptional regulation.
  Evidence (PMID 29212876; Homo sapiens, pulmonary artery smooth muscle cell): Previous studies have reported that the PPARγ proximal promoter contains an overlapping binding site for Egr-1, which is involved in the down-regulation of PPARγ. In the present study, we have provided direct evidence that leptin causes PPARγ reduction in primary cultured PASMC; this effect is coupled to leptin-induced ERK1/2 activation and subsequent induction of Egr-1, which further down-regulates PPARγ expression and results in PASMC proliferation. The present study confirmed that ERK1/2 signaling cascade mediated leptin-induced PPARγ reduction by up-regulation of Egr-1 in PASMC.
- PPARG (Peroxisome proliferator-activated receptor gamma) [nuclear factor] up-regulates Adipogenesis (phenotype) (indirect).
  Evidence (PMID 16150867; Mus musculus): Adipocyte differentiation is regulated largely through the actions of the peroxisome proliferator-activated receptor (PPAR) gamma nuclear receptor
- FOXO1 (Forkhead box protein O1) [nuclear factor] represses the expression of POMC [extracellular] by transcriptional regulation (indirect).
  Evidence (PMID 28270795; Homo sapiens, hypothalamus): Foxo1 (when activated) stimulates the transcription of AgRP and NPY, but suppresses the transcription of POMC; thereby antagonizing the transcriptional action of STAT3 in these hypothalamic subpopulations.
- FOXO1 [nuclear factor] increases the expression of NPY [extracellular] by transcriptional regulation (indirect).
  Evidence (PMID 28270795; Homo sapiens, hypothalamus): Foxo1 (when activated) stimulates the transcription of AgRP and NPY, but suppresses the transcription of POMC; thereby antagonizing the transcriptional action of STAT3 in these hypothalamic subpopulations.
- FOXO1 [nuclear factor] increases the expression of AGRP [extracellular] by transcriptional regulation (indirect).
  Evidence (PMID 28270795; Homo sapiens): Foxo1 (when activated) stimulates the transcription of AgRP and NPY, but suppresses the transcription of POMC; thereby antagonizing the transcriptional action of STAT3 in these hypothalamic subpopulations.
- FOXO1 [nuclear factor] down-regulates the activity of STAT3 by binding.
  Evidence (PMID 25510553; Homo sapiens, HEK-293 cell): FoxO1, which is up-regulated during early stages of diet-induced leptin resistance, directly interacts with STAT3 and prevents STAT3 from binding to specificity protein 1 (SP1)-pro-opiomelanocortin (POMC) promoter complex, and thereby inhibits STAT3-mediated regulation of POMC transcription.
- FOXO1 [nuclear factor] down-regulates Adipogenesis (phenotype) (indirect).
  Evidence (PMID 12530968; Mus musculus): Constitutively active Foxo1 prevents the differentiation of preadipocytes, while dominant-negative Foxo1 restores adipocyte differentiation of fibroblasts from insulin receptor-deficient mice.
- AP1 (complex: FOS, JUN) [nuclear factor] up-regulates Proliferation (phenotype) (indirect).
  Evidence (PMID 9878062; Homo sapiens): AP‐1 proteins, including c‐Fos and c‐Jun, are prominent nuclear targets of growth factor induced signaling, making AP‐1 a candidate nuclear effector of growth factor induced proliferation.

Genes: ACACA, AGRP, AKT1, AKT2, AKT3, EGR1, FOS, FOXO1, INS, INSR, IRS1, JAK2, JUN, LEP, LEPR, MAPK1, MAPK3, MC4R, MTOR, NPY, PIK3CA, PIK3R1, POMC, PPARG, PRKAA1, PRKAA2, PRKAB1, PRKAB2, PRKAG1, PRKAG2, PRKAG3, PTPN11, RPS6KA1, RPS6KA2, RPS6KA3, RPS6KA4, RPS6KA5, SH2B1, SOCS3, STAT3, STAT5A